RHEA:42624: ureidoacrylate amidohydrolase

Enzyme classification: EC 3.5.1.110, ureidoacrylate amidohydrolase
Equation: (Z)-3-ureidoacrylate + H2O + H(+) = (Z)-3-aminoacrylate + NH4(+) + CO2
Left side:
- (Z)-3-ureidoacrylate [ureidoacrylate]: CHEBI:59891; formula C4H5N2O3, charge -1; SMILES NC(=O)N/C=C\C(=O)[O-]
- H2O [water]: CHEBI:15377; formula H2O, charge 0; SMILES O
- H(+) [hydron]: CHEBI:15378; formula H, charge 1; SMILES [H+]
Right side:
- (Z)-3-aminoacrylate: CHEBI:59894; formula C3H4NO2, charge -1; SMILES N/C=C\C(=O)[O-]
- NH4(+) [ammonium]: CHEBI:28938; formula H4N, charge 1; SMILES [NH4+]
- CO2 [carbon dioxide]: CHEBI:16526; formula CO2, charge 0; SMILES O=C=O
Reaction SMILES (left to right): NC(=O)N/C=C\C(=O)[O-].[H]O[H].[H+]>>N/C=C\C(=O)[O-].[H][N+]([H])([H])[H].O=C=O
Status: approved, chemically balanced.
Cross-references: EcoCyc RXN-12894; MetaCyc RXN-12894
Comment: Multi-step reaction: RHEA:31603 and RHEA:15649

Enzymes curated in Swiss-Prot (65 proteins, 65 organisms):
- Escherichia coli (strain K12): rutB, Ureidoacrylate amidohydrolase RutB (P75897; experimental; PMID:20400551)
- Acinetobacter baylyi (strain ATCC 33305 / BD413 / ADP1): rutB, Ureidoacrylate amidohydrolase RutB (Q6FFZ6; by sequence model)
- Agrobacterium fabrum (strain C58 / ATCC 33970) (Agrobacterium tumefaciens (strain C58)): rutB, Ureidoacrylate amidohydrolase RutB (P58760; by sequence model)
- Azorhizobium caulinodans (strain ATCC 43989 / DSM 5975 / JCM 20966 / LMG 6465 / NBRC 14845 / NCIMB 13405 / ORS 571): rutB, Ureidoacrylate amidohydrolase RutB (A8IAC9; by sequence model)
- Caulobacter segnis (strain ATCC 21756 / DSM 7131 / JCM 7823 / NBRC 15250 / LMG 17158 / TK0059) (Mycoplana segnis): rutB, Ureidoacrylate amidohydrolase RutB (D5VGV1; by sequence model)
- Caulobacter sp. (strain K31): rutB, Ureidoacrylate amidohydrolase RutB (B0SW60; by sequence model)
- Caulobacter vibrioides (strain ATCC 19089 / CIP 103742 / CB 15) (Caulobacter crescentus): rutB, Ureidoacrylate amidohydrolase RutB (Q9A4N5; by sequence model)
- Caulobacter vibrioides (strain NA1000 / CB15N) (Caulobacter crescentus): rutB, Ureidoacrylate amidohydrolase RutB (B8H1Q1; by sequence model)
- Cronobacter sakazakii (strain ATCC BAA-894) (Enterobacter sakazakii): rutB, Ureidoacrylate amidohydrolase RutB (A7ME53; by sequence model)
- Cronobacter turicensis (strain DSM 18703 / CCUG 55852 / LMG 23827 / z3032): rutB, Ureidoacrylate amidohydrolase RutB (C9Y0S6; by sequence model)
- Enterobacter cloacae subsp. cloacae (strain ATCC 13047 / DSM 30054 / NBRC 13535 / NCTC 10005 / WDCM 00083 / NCDC 279-56): rutB, Ureidoacrylate amidohydrolase RutB (D5CE33; by sequence model)
- Enterobacter sp. (strain 638): rutB, Ureidoacrylate amidohydrolase RutB (A4W924; by sequence model)
- Escherichia coli (strain 55989 / EAEC): rutB, Ureidoacrylate amidohydrolase RutB (B7LFC1; by sequence model)
- Escherichia coli (strain ATCC 33849 / DSM 4235 / NCIMB 12045 / K12 / DH1): rutB, Ureidoacrylate amidohydrolase RutB (C9QZ65; by sequence model)
- Escherichia coli (strain ATCC 8739 / DSM 1576 / NBRC 3972 / NCIMB 8545 / WDCM 00012 / Crooks): rutB, Ureidoacrylate amidohydrolase RutB (B1IV86; by sequence model)
- Escherichia coli (strain B / BL21-DE3): rutB, Ureidoacrylate amidohydrolase RutB (C6EHJ6; by sequence model)
- Escherichia coli (strain B / REL606): rutB, Ureidoacrylate amidohydrolase RutB (C6UFC2; by sequence model)
- Escherichia coli (strain K12 / DH10B): rutB, Ureidoacrylate amidohydrolase RutB (B1X9D2; by sequence model)
- Escherichia coli (strain K12 / MC4100 / BW2952): rutB, Ureidoacrylate amidohydrolase RutB (C4ZQD9; by sequence model)
- Escherichia coli (strain SE11): rutB, Ureidoacrylate amidohydrolase RutB (B6I987; by sequence model)
- Escherichia coli (strain SMS-3-5 / SECEC): rutB, Ureidoacrylate amidohydrolase RutB (B1LIZ4; by sequence model)
- Escherichia coli (strain UTI89 / UPEC): rutB, Ureidoacrylate amidohydrolase RutB (Q1RDK6; by sequence model)
- Escherichia coli O103:H2 (strain 12009 / EHEC): rutB, Ureidoacrylate amidohydrolase RutB (C8U5H3; by sequence model)
- Escherichia coli O111:H- (strain 11128 / EHEC): rutB, Ureidoacrylate amidohydrolase RutB (C8UMM7; by sequence model)
- Escherichia coli O127:H6 (strain E2348/69 / EPEC): rutB, Ureidoacrylate amidohydrolase RutB (B7UNZ4; by sequence model)
- Escherichia coli O139:H28 (strain E24377A / ETEC): rutB, Ureidoacrylate amidohydrolase RutB (A7ZKB6; by sequence model)
- Escherichia coli O150:H5 (strain SE15): rutB, Ureidoacrylate amidohydrolase RutB (D2NGI8; by sequence model)
- Escherichia coli O157:H7: rutB, Ureidoacrylate amidohydrolase RutB (Q8XAU3; by sequence model)
- Escherichia coli O157:H7 (strain EC4115 / EHEC): rutB, Ureidoacrylate amidohydrolase RutB (B5YU52; by sequence model)
- Escherichia coli O157:H7 (strain TW14359 / EHEC): rutB, Ureidoacrylate amidohydrolase RutB (C6UPN3; by sequence model)
- Escherichia coli O17:K52:H18 (strain UMN026 / ExPEC): rutB, Ureidoacrylate amidohydrolase RutB (B7N3G7; by sequence model)
- Escherichia coli O18:K1:H7 (strain IHE3034 / ExPEC): rutB, Ureidoacrylate amidohydrolase RutB (D5CZH1; by sequence model)
- Escherichia coli O1:K1 / APEC: rutB, Ureidoacrylate amidohydrolase RutB (A1A9R6; by sequence model)
- Escherichia coli O26:H11 (strain 11368 / EHEC): rutB, Ureidoacrylate amidohydrolase RutB (C8TNC1; by sequence model)
- Escherichia coli O44:H18 (strain 042 / EAEC): rutB, Ureidoacrylate amidohydrolase RutB (D3H124; by sequence model)
- Escherichia coli O45:K1 (strain S88 / ExPEC): rutB, Ureidoacrylate amidohydrolase RutB (B7MIF8; by sequence model)
- Escherichia coli O55:H7 (strain CB9615 / EPEC): rutB, Ureidoacrylate amidohydrolase RutB (D3QPK4; by sequence model)
- Escherichia coli O6:H1 (strain CFT073 / ATCC 700928 / UPEC): rutB, Ureidoacrylate amidohydrolase RutB (Q8FJ42; by sequence model)
- Escherichia coli O6:K15:H31 (strain 536 / UPEC): rutB, Ureidoacrylate amidohydrolase RutB (Q0TJ56; by sequence model)
- Escherichia coli O7:K1 (strain IAI39 / ExPEC): rutB, Ureidoacrylate amidohydrolase RutB (B7NLB5; by sequence model)
- Escherichia coli O8 (strain IAI1): rutB, Ureidoacrylate amidohydrolase RutB (B7M8Z6; by sequence model)
- Escherichia coli O81 (strain ED1a): rutB, Ureidoacrylate amidohydrolase RutB (B7MTF4; by sequence model)
- Escherichia coli O9:H4 (strain HS): rutB, Ureidoacrylate amidohydrolase RutB (A7ZYW6; by sequence model)
- Haliangium ochraceum (strain DSM 14365 / JCM 11303 / SMP-2): rutB, Ureidoacrylate amidohydrolase RutB (D0LI56; by sequence model)
- Klebsiella pneumoniae subsp. pneumoniae (strain ATCC 700721 / MGH 78578): rutB, Ureidoacrylate amidohydrolase RutB (A6T7A1; by sequence model)
- Klebsiella variicola (strain 342) (Klebsiella pneumoniae): rutB, Ureidoacrylate amidohydrolase RutB (B5XXN1; by sequence model)
- Klebsiella variicola (strain At-22): rutB, Ureidoacrylate amidohydrolase RutB (D3RKL1; by sequence model)
- Methylobacterium radiotolerans (strain ATCC 27329 / DSM 1819 / JCM 2831 / NBRC 15690 / NCIMB 10815 / 0-1): rutB, Ureidoacrylate amidohydrolase RutB (B1M6B8; by sequence model)
- Methylorubrum extorquens (strain ATCC 14718 / DSM 1338 / JCM 2805 / NCIMB 9133 / AM1) (Methylobacterium extorquens): rutB, Ureidoacrylate amidohydrolase RutB (C5B0U8; by sequence model)
- Methylorubrum extorquens (strain CM4 / NCIMB 13688) (Methylobacterium extorquens): rutB, Ureidoacrylate amidohydrolase RutB (B7KWT6; by sequence model)
- Methylorubrum extorquens (strain DSM 6343 / CIP 106787 / DM4) (Methylobacterium extorquens): rutB, Ureidoacrylate amidohydrolase RutB (C7CM35; by sequence model)
- Methylorubrum extorquens (strain PA1) (Methylobacterium extorquens): rutB, Ureidoacrylate amidohydrolase RutB (A9W3I0; by sequence model)
- Methylorubrum populi (strain ATCC BAA-705 / NCIMB 13946 / BJ001) (Methylobacterium populi): rutB, Ureidoacrylate amidohydrolase RutB (B1ZB16; by sequence model)
- Pantoea ananatis (strain LMG 20103): rutB, Ureidoacrylate amidohydrolase RutB (D4GEU5; by sequence model)
- Pseudomonas savastanoi pv. phaseolicola (strain 1448A / Race 6) (Pseudomonas syringae pv. phaseolicola (strain 1448A / Race 6)): rutB, Ureidoacrylate amidohydrolase RutB (Q48MQ5; by sequence model)
- Pseudomonas syringae pv. syringae (strain B728a): rutB, Ureidoacrylate amidohydrolase RutB (Q4ZXR8; by sequence model)
- Rhizobium rhizogenes (strain K84 / ATCC BAA-868) (Agrobacterium radiobacter): rutB, Ureidoacrylate amidohydrolase RutB (B9JLT8; by sequence model)
- Serratia proteamaculans (strain 568): rutB, Ureidoacrylate amidohydrolase RutB (A8GCT5; by sequence model)
- Shigella flexneri: rutB, Ureidoacrylate amidohydrolase RutB (Q83RV3; by sequence model)
- Shigella flexneri serotype 5b (strain 8401): rutB, Ureidoacrylate amidohydrolase RutB (Q0T623; by sequence model)
- Shigella flexneri serotype X (strain 2002017): rutB, Ureidoacrylate amidohydrolase RutB (D2AC42; by sequence model)
- Shigella sonnei (strain Ss046): rutB, Ureidoacrylate amidohydrolase RutB (Q3Z3A3; by sequence model)
- Stutzerimonas stutzeri (strain A1501) (Pseudomonas stutzeri): rutB, Ureidoacrylate amidohydrolase RutB (A4VQH5; by sequence model)
- Variovorax paradoxus (strain S110): rutB, Ureidoacrylate amidohydrolase RutB (C5CN80; by sequence model)
- Yersinia enterocolitica serotype O:8 / biotype 1B (strain NCTC 13174 / 8081): rutB, Ureidoacrylate amidohydrolase RutB (A1JMX8; by sequence model)

Literature: PMID:20400551
